The main energy-generating metabolic pathways, and their regulation by p53
p53 Regulation of Metabolic Pathways. Eyal Gottlieb, et al. Cold Spring Harb Perspect Biol. 2010 Apr;2(4):a001040. PMC2845207, F1

The main energy-generating metabolic pathways, and their regulation by p53. By promoting oxidative phosphorylation and inhibiting glycolysis, p53 might oppose the Warburg effect that is seen in many cancers. Promotion of the pentose phosphate pathway would also provide survival functions and may contribute to anabolic pathways necessary for damage repair.
